ZNF582: pathway-derived functional interactions
Reactome functional interaction network. Organism: Homo sapiens.

- ZNF582 is acted on by [expression control] CTCF.